Transgenic Models of Alzheimer’s Disease: Better Utilization of Existing Models through Viral Transgenesis
Transgenic Models of Alzheimer’s Disease: Better Utilization of Existing Models through Viral Transgenesis. Thomas L. Platt, et al. Biochim Biophys Acta. ;1832(9):1437-1448. PMC3690778, F1

APP is a transmembrane protein which can be processed by either the non-amyloidogenic or amyloidogenic pathways. Upper Panel: During non-amyloidogenic processing, an enzymatic activity called α-secretase cleaves APP (1) to generate a soluble N-terminal fragment (sAPPα) and an 83 amino acid C-terminal fragment (C83). Next, the γ-secretase complex (2), with PS1 acting as the catalytic subunit, cleaves the C83 fragment within the transmembrane domain, releasing a secreted peptide known as P3. Lower Panel: In amyloidogenic processing, an enzymatic activity called β-secretase (1) cleaves APP to generate different soluble N-terminal (sAPPβ) and C-terminal (C99) fragments. Cleavage of the C99 fragment by γ-secretase (2) results in the generation of the Aβ peptide. Processing of APP in either pathway results in the production of an APP intracellular domain (AICD) with poorly defined function.
